MNXR174268: 2'-O-methyl RNase

Reaction: a 2-O-methylated RNA (MNXM14309) + H2O (WATER) = nucleoside 5'-phosphate (MNXM737906)
Not balanced or not checked.
EC numbers: 3.1.26.2 (ribonuclease alpha)

The same reaction in each source database:
- ModelSEED rxn17830 (2'-O-methyl RNase; 3.1.26.2-RXN.c; ribonuclease alpha): H2O + 2-O-Methyl-RNAs = Nucleoside-Monophosphates
